Candidate Homo sapiens genes, from OCR of the figure and alias matching: ATF4, DDIT3, TRIB3, MTOR, RPS6KB1, ATG5, ATG7

Paper: PMC6152528
Pathway figure: Hypothetical model for the signaling pathway and the role of FKB-induced autophagy in GBM cells
